Organism: Bos taurus
Type: enzyme
General function: Nucleotide transport and metabolism

Associated metabolites
Zinc

Protein: DCTD protein (gene DCTD, UniProt A6QQC3, BMDBP02425)